Increased, MMP leads to Disrupted, energy metabolism
Key event relationship 3598, AOP-Wiki
Upstream event: Increased, MMP
Downstream event: Disrupted, energy metabolism

Part of:
- DBDPE-induced DNA strand breaks and LDH activity inhibition leading to population growth rate decline via energy metabolism disrupt and apoptosis (AOP 592)